lamb1a (ZFIN:ZDB-GENE-021226-1)
Organism: Danio rerio
Type: Gene Ontology causal activity model

Annotated activities:
- lamb1a acts causally upstream of or within hypochord development [mutant phenotype: PMID 9007234]
- lamb1a acts causally upstream of or within fin regeneration [mutant phenotype: PMID 26305099]
- lamb1a acts causally upstream of or within eye development [mutant phenotype: PMID 9007234]
- lamb1a acts causally upstream of or within eye morphogenesis [mutant phenotype: PMID 9007234]
- lamb1a acts causally upstream of or within detection of light stimulus involved in visual perception [mutant phenotype: PMID 17525225]
- lamb1a acts causally upstream of or within determination of left/right asymmetry in lateral mesoderm [mutant phenotype: PMID 23757411]
- lamb1a acts causally upstream of or within brain development [mutant phenotype: PMID 9007234]
- lamb1a acts causally upstream of or within optokinetic behavior [mutant phenotype: PMID 17525225]
- lamb1a acts causally upstream of or within notochord development [mutant phenotype: PMID 9007233]
- lamb1a acts causally upstream of or within brain morphogenesis [mutant phenotype: PMID 9007234]
- lamb1a acts causally upstream of or within notochord formation [mutant phenotype: PMID 9007234]
- lamb1a acts causally upstream of or within retinal ganglion cell axon guidance [mutant phenotype: PMID 9007260]
- lamb1a acts causally upstream of or within muscle organ development [mutant phenotype: PMID 18833302]
- lamb1a acts causally upstream of or within somite development [mutant phenotype: PMID 9007233]
- lamb1a acts causally upstream of or within regulation of cilium assembly [mutant phenotype: PMID 23757411]